Candidate Homo sapiens genes, from OCR of the figure and alias matching: EGF, EGFR, GRB2, SPRY2, MIR143, MIR96

Caption: KRAS signaling pathway and miRNAs in pancreatic cancer. The figure was partly generated using Servier Medical Art, provided by Servier, licensed under a Creative Commons Attribution 3.0 unported license
Paper: Using microRNAs Networks to Understand Pancreatic Cancer—A Literature Review. Oskar Przybyszewski, et al. Biomedicines. 2024 Aug;12(8). PMC11351910, F4
Pathway figure: KRAS signaling pathway and miRNAs in pancreatic cancer
